SH3KBP1: innate immunity interactions
Curated in InnateDB. Organism: Homo sapiens.

Complex of 3 interactors (physical association). anti tag coimmunoprecipitation, T cell, T-lymphoblastic leukemia cell line, PMID 15707590
Complex of 3 interactors (physical association). anti tag coimmunoprecipitation, kidney cell line, PMID 15707590
SH3KBP1 interacts with ELAVL1 (physical association; SH3KBP1 rna). anti bait coimmunoprecipitation, epithelial cell, cervical cancer cell line, PMID 19322201
SH3KBP1 interacts with FGR (physical association). anti tag coimmunoprecipitation, T cell, T-lymphoblastic leukemia cell line, PMID 15707590; affinity chromatography technology, PMID 15707590
SH3KBP1 interacts with FYN (physical association). anti tag coimmunoprecipitation, T cell, T-lymphoblastic leukemia cell line, PMID 15707590; affinity chromatography technology, PMID 15707590
SH3KBP1 interacts with HCK (physical association). anti tag coimmunoprecipitation, T cell, T-lymphoblastic leukemia cell line, PMID 15707590; affinity chromatography technology, PMID 15707590
SH3KBP1 interacts with LCK (physical association). anti tag coimmunoprecipitation, T cell, T-lymphoblastic leukemia cell line, PMID 15707590; affinity chromatography technology, PMID 15707590
SH3KBP1 interacts with LYN (physical association). anti tag coimmunoprecipitation, T cell, T-lymphoblastic leukemia cell line, PMID 15707590; affinity chromatography technology, PMID 15707590
SH3KBP1 interacts with SRC (physical association). anti tag coimmunoprecipitation, T cell, T-lymphoblastic leukemia cell line, PMID 15707590; coimmunoprecipitation, T cell, T-lymphoblastic leukemia cell line, PMID 15707590; affinity chromatography technology, PMID 22833562; affinity chromatography technology, PMID 15707590
SH3KBP1 interacts with Src (physical association). pull down, PMID 17985933; pull down, kidney cell line, PMID 15707590
SH3KBP1 physically interacts with BIRC2 (physical interaction). anti tag coimmunoprecipitation, T cell, T-lymphoblastic leukemia cell line, PMID 15707590
SH3KBP1 physically interacts with TRAF1 (physical interaction). anti tag coimmunoprecipitation, T cell, T-lymphoblastic leukemia cell line, PMID 15707590
SH3KBP1 physically interacts with TRAF2 (physical interaction). anti tag coimmunoprecipitation, T cell, T-lymphoblastic leukemia cell line, PMID 15707590
TNFRSF1A physically interacts with SH3KBP1 (physical interaction). anti tag coimmunoprecipitation, T cell, T-lymphoblastic leukemia cell line, PMID 15707590
TRADD physically interacts with SH3KBP1 (physical interaction). anti tag coimmunoprecipitation, T cell, T-lymphoblastic leukemia cell line, PMID 15707590